MNXR165967: protein-disulfide reductase

Reaction: [protein]-disulfide (MNXM1090169) + NADPH (MNXM738702) = [protein]-dithiol (MNXM1090170) + NADP(+) (MNXM5)
Not balanced or not checked.
EC numbers: 1.8.1.8 (protein-disulfide reductase)

The same reaction in each source database:
- Rhea 18753: [protein]-dithiol + NADP(+) = [protein]-disulfide + NADPH + H(+)
